TOLLIP-DT (Homo sapiens): relations recorded in Comparative Toxicogenomics Database
Gene-to-gene relations here were derived automatically, often by joining two papers through a shared chemical. They need not mean that one gene acts on the other.

TOLLIP-DT has its expression controlled by NOG [PMID 27188386].
TOLLIP-DT is affected by 17beta-estradiol [PMID 31614463]; S-(1,2-dichlorovinyl)-L-cysteine [PMID 35811015]; bisphenol A [PMID 31715268]; dorsomorphin [PMID 27188386]; p-chloromercuribenzoic acid [PMID 26272509, 27188386].